COL4A2-AS2 (Homo sapiens): relations recorded in Comparative Toxicogenomics Database
Gene-to-gene relations here were derived automatically, often by joining two papers through a shared chemical. They need not mean that one gene acts on the other.

COL4A2-AS2 controls expression of COL4A2 [PMID 33656867].
COL4A2-AS2 is affected by ozone [PMID 33656867].